CMAS: innate immunity interactions
Curated in InnateDB. Organism: Homo sapiens.

- APP physically associates with CMAS (physical association). protein array, PMID 21832049